A biochemical reaction

Equation:
14-Demethyllanosterol + 6 Ferrocytochrome b5 + 3 Oxygen + 6 H+ <=> 4alpha-Methylzymosterol-4-carboxylate + 6 Ferricytochrome b5 + 4 H2O

Compounds:
* H2O (C00001, H2O)
* Oxygen (C00007, O2)
* H+ (C00080, H)
* Ferricytochrome b5 (C00996)
* Ferrocytochrome b5 (C00999)
* 14-Demethyllanosterol (C05108, C29H48O)
* 4alpha-Methylzymosterol-4-carboxylate (C15808, C29H46O3)

Substrate-product pairs:
* NADPH / NADP+ (RC00001)
* 14-Demethyllanosterol / 4alpha-Methylzymosterol-4-carboxylate (RC01952)

Pathways:
* Steroid biosynthesis (map00100)
* Metabolic pathways (map01100)
* Biosynthesis of secondary metabolites (map01110)

Modules:
* Cholesterol biosynthesis, FPP => cholesterol (M00101)
* Ergocalciferol biosynthesis, FPP => ergosterol/ergocalciferol (M00102)

This reaction is 14-demethyllanosterol,ferrocytochrome-b5:oxygen oxidoreductase (hydroxylating).
KEGG reaction R07509

Enzymes:
* 1.14.13.73 Transferred to (EC 1.14.18.9)

Orthologs:
* methylsterol monooxygenase (MESO1, ERG25, K07750): human FAXDC2, MSMO1; budding yeast ERG25
